Automatic matches of the figure's words to Homo sapiens gene names (unchecked): MIR138-1, TWIST2, SOX2, MMP9

Caption: Based on the ‘seed and soil’ hypothesis, the mechanisms can be divided into two parts. First, ANGPTL1 weakens the CRC cells: 1. ANGPTL1 blocks the EMT program of CRC cells by miR-138/Twist2 pathway or inhibiting Slug. 2. ANGPTL1 suppresses the CRC stemness via Foxo3a/Sox2 pathway. Second, ANGPTL1 regulates the TME. 3. ANGPTL1 inhibits tumor angiogenesis through Erk1/2 or Akt inactivation. 4. ANGPTL1 packaged in exosomes is uptake by KCs, thus inactivating the JAK2-STAT3 signaling pathway and down-regulating the MMP9 expression in KCs, leading to less vascular leakiness in liver PMNs.
Paper: ANGPTL1, Foxo3a-Sox2, and colorectal cancer metastasis. Kai Jiang, et al. Clin Sci (Lond). 2022 Sep;136(18):1367-1370. PMC9527825, F1
Pathway figure: Possible mechanisms for ANGPTL1 attenuating CRC liver metastasis
